Ligand: diphenidol
Type: synthetic organic, approved drug

Targets:
1. TAS2R13 [TAS2R13] (agonist; human; PMID 20022913)
2. TAS2R20 [TAS2R20] (agonist; human; PMID 20022913)